Organism: Aggregatibacter aphrophilus NJ8700
Source: RegPrecise 3
Regulator type: Transcription factor
Regulation mode: activator (repressor)
Size: 47 genes in 14 operons
Method: comparative genomics reconstruction; positions are relative to the first gene's start codon

Regulated operons:
- frdA-frdB-frdC-frdD. Site: TAACTTTTTTGAGGTA at -153 (score 5). Genes: frdA (NT05HA_1299): Fumarate reductase subunit A (EC 1.3.5.4); frdB (NT05HA_1300): Fumarate reductase subunit B (EC 1.3.5.4); frdC (NT05HA_1301): Fumarate reductase subunit C (EC 1.3.5.4); frdD (NT05HA_1302): Fumarate reductase subunit D (EC 1.3.5.4).
- arcA. Site: TACCTATAATGTTGTA at -117 (score 3.7). Genes: arcA (NT05HA_1388): Anaerobic metabolism transcriptional regulator arcA, OmpR family.
- mdh. Site: TACCCATTTTTAATTA at -31 (score 4.6). Genes: mdh (NT05HA_1109): Malate dehydrogenase (EC 1.1.1.37).
- torY-torZ. Site: TAACCAATTATGGTTA at -68 (score 4.4). Genes: torY (NT05HA_0856): Biotin sulfoxide reductase, cytochrome c-type; torZ (NT05HA_0857): Biotin sulfoxide reductase.
- adhE. Site: TAATTCTAACCAGTTA at -49 (score 3.7). Genes: adhE (NT05HA_1312): Alcohol dehydrogenase (EC 1.1.1.1); Acetaldehyde dehydrogenase (EC 1.2.1.10).
- ccmA-ccmB-ccmC-ccmD-ccmE-ccmF-ccmG-ccmH-ccmH. Site: TACTGCTAAAGAGTTA at -101 (score 4.1). Genes: ccmA (NT05HA_0026): ABC transporter involved in cytochrome c biogenesis, ATPase component CcmA; ccmB (NT05HA_0027): ABC transporter involved in cytochrome c biogenesis, CcmB subunit; ccmC (NT05HA_0028): Cytochrome c-type biogenesis protein CcmC, putative heme lyase for CcmE; ccmD (NT05HA_0029): Cytochrome c-type biogenesis protein CcmD, interacts with CcmCE; ccmE (NT05HA_0030): Cytochrome c-type biogenesis protein CcmE, heme chaperone; ccmF (NT05HA_0031): Cytochrome c heme lyase, subunit CcmF; ccmG (NT05HA_0032): Cytochrome c-type biogenesis protein CcmG/DsbE, thiol:disulfide oxidoreductase; ccmH (NT05HA_0033): Cytochrome c heme lyase, subunit CcmH; ccmH (NT05HA_0034): Cytochrome c heme lyase, subunit CcmH.
- napD-napA-napG-napH-napB-napC. Site: TACCCTGTTATAGTGA at -155 (score 4.2). Genes: napD (NT05HA_2016): Periplasmic nitrate reductase component NapD; napA (NT05HA_2015): Periplasmic nitrate reductase precursor (EC 1.7.99.4); napG (NT05HA_2014): Periplasmic nitrate reductase, ferredoxin-type protein NapG; napH (NT05HA_2013): Periplasmic nitrate reductase, polyferredoxin NapH; napB (NT05HA_2012): Nitrate reductase cytochrome c550-type subunit; napC (NT05HA_2011): Cytochrome c-type protein NapC.
- nrfA-nrfB-nrfC-nrfD. Sites: TACCTAAAAATTGTTA at -250 (score 4.1); TACTTATAAATGGGTA at -190 (score 4.3). Genes: nrfA (NT05HA_0037): Nitrite reductase, cytochrome c(552); nrfB (NT05HA_0038): Cytochrome c-type protein NrfB precursor; nrfC (NT05HA_0039): Nitrite reductase, Fe-S center subunit; nrfD (NT05HA_0040): Nitrite reductase, NrfD component.
- focA-pflB. Site: TACTCCTATCTAATTA at -202 (score 4.1). Genes: focA (NT05HA_0112): Formate transporter, FNT family; pflB (NT05HA_0113): Pyruvate formate-lyase (EC 2.3.1.54).
- cydA-cydB. Site: TACTTATTTGGGGTTA at -258 (score 4.6). Genes: cydA (NT05HA_1350): Cytochrome d ubiquinol oxidase subunit I (EC 1.10.3.-); cydB (NT05HA_1349): Cytochrome d ubiquinol oxidase subunit II (EC 1.10.3.-).
- nqrA-nqrB-nqrC-nqrD-nqrE-nqrF. Site: TACCTCTTTGTGATTA at -371 (score 4.6). Genes: nqrA (NT05HA_1617): Na(+)-translocating NADH-quinone reductase, subunit A (EC 1.6.5.-); nqrB (NT05HA_1616): Na(+)-translocating NADH-quinone reductase, subunit B (EC 1.6.5.-); nqrC (NT05HA_1615): Na(+)-translocating NADH-quinone reductase, subunit C (EC 1.6.5.-); nqrD (NT05HA_1614): Na(+)-translocating NADH-quinone reductase, subunit D (EC 1.6.5.-); nqrE (NT05HA_1613): Na(+)-translocating NADH-quinone reductase, subunit E (EC 1.6.5.-); nqrF (NT05HA_1612): Na(+)-translocating NADH-quinone reductase, subunit F (EC 1.6.5.-).
- hybO-hybA-hybB-hybC-hybD-hybE-hybG. Site: TACCTATTTCTAATTA at -190 (score 4.6). Genes: hybO (NT05HA_0812): Hydrogenase II, small subunit (EC 1.12.99.6); hybA (NT05HA_0813): Hydrogenase II, FeS ferredoxin-type component (EC 1.12.99.6); hybB (NT05HA_0814): Hydrogenase II, cytochrome b type component (EC 1.12.99.6); hybC (NT05HA_0815): Hydrogenase II, large subunit (EC 1.12.99.6); hybD (NT05HA_0816): Hydrogenase II, predicted maturation peptidase (EC 1.12.99.6); hybE (NT05HA_0817): Hydrogenase II, maturation chaperone (EC 1.12.99.6); hybG (NT05HA_0818): Hydrogenase II, accessory protein (EC 1.12.99.6).
- eno. Site: TAACCCGTTTTGATTA at -35 (score 4.1). Genes: eno (NT05HA_1781): Enolase (EC 4.2.1.11).
- pckA. Sites: TAACAGTTTTTAGGTA at -70 (score 4.1); TAACACTAAAGAGGTG at -20 (score 4). Genes: pckA (NT05HA_1606): Phosphoenolpyruvate carboxykinase (EC 4.1.1.49).

Regulon: NarP regulon
Biological process: Nitrate and nitrite respiration
Effector: Nitrite; Nitrate
Regulator family: LuxR
Regulator locus tag: NT05HA_1602
Regulog: NarP - Pasteurellales
